Target: MAGED2
Organism: Homo sapiens
Identifier: Q9UNF1
Protein name: Melanoma-associated antigen D2

Regulation collected from pathway and interaction resources:
ATM (Serine-protein kinase ATM) acts on MAGED2 [NetworKIN, SPIKE; PMID 17570479, 17525332]
ATR (Serine/threonine-protein kinase ATR) acts on MAGED2 [SPIKE; PMID 18077418]
Signalling regulators without a cited paper, each acts on MAGED2: TRIM24 [PhosphoPoint]
Binding partners, no direction known: ATG2A [SPIKE; PMID 20562859]; EEF1A1 [HPRD, SPIKE; PMID 16169070]; JAK3 [HINT, IntAct; PMID 25852190, 32707033]

Intercellular roles and location: ecm, intracellular